MPC2 (Homo sapiens): relations recorded in HumanCyc
These relations were computed from reaction records, so a cited paper may support only one of the underlying steps.

MPC2 catalyses a step that follows the step catalysed by VDAC1 [PMID 4822737, 8726225, 11945601, 21156174, 22628554, 22628558 and 10 more]; VDAC2 [PMID 22628554, 22628558, 24280073]; VDAC3 [PMID 22628554, 22628558, 24280073].
MPC2 catalyses a step that precedes the step catalysed by PC [PMID 4822737, 4826475, 9585002, 9597748, 10229653, 11945601 and 14 more].
MPC2 controls transport of the chemical pyruvate [PMID 4822737, 11945601, 22628554, 22628558, 24280073, 25748677 and 5 more].
MPC2 is in a complex with MPC1 [PMID 14681455, 32403431, 37366179].